# Tomatidine <=> Tomatine
KEGG reaction R12850

Equation
Tomatidine <=> Tomatine

Compounds
* Tomatidine (C10826, C27H45NO2)
* Tomatine (C10827, C50H83NO21)

Pathways
* Biosynthesis of various alkaloids (map00996)

Comment
* glycosylation
* unclear reaction
